MNXR111567: 6-oxo-1,4,5,6-tetrahydronicotinate amidohydrolase

Reaction: (S)-2-formylglutarate (MNXM1884) + NH4(+) (MNXM729302) = 1,4,5,6-tetrahydro-6-oxonicotinate (MNXM2168) + 2 H2O (WATER)
Mass and charge balanced.
Compounds:
- (S)-2-formylglutarate (MNXM1884; chebi:194245), C6H6O5, charge -2, SMILES O=C[C@H](CCC(=O)[O-])C(=O)[O-]
- NH4(+) (MNXM729302; chebi:28938), H4N, charge 1, SMILES [H][N+]([H])([H])[H]
- 1,4,5,6-tetrahydro-6-oxonicotinate (MNXM2168; chebi:57777), C6H6NO3, charge -1, SMILES O=C1CCC(C(=O)[O-])=CN1
- H2O (WATER; mnx:WATER), H2O, charge 0, SMILES [H]O[H]
EC numbers: 3.5.2.18 (enamidase)

The same reaction in each source database:
- KEGG R07984 (6-oxo-1,4,5,6-tetrahydronicotinate amidohydrolase): 6-Oxo-1,4,5,6-tetrahydronicotinate + 2 H2O <=> 2-Formylglutarate + Ammonia
- MetaCyc 3.5.2.18-RXN: 6-oxo-1,4,5,6-tetrahydronicotinate + 2 H2O => (S)-2-formylglutarate + ammonium
- Rhea 17209: 1,4,5,6-tetrahydro-6-oxonicotinate + 2 H2O = 2-formylglutarate + NH4(+)
- ModelSEED rxn07774 (6-oxo-1,4,5,6-tetrahydronicotinate amidohydrolase; R07984; enamidase): 2 H2O + 1,4,5,6-Tetrahydro-6-oxonicotinate = NH3 + 2-Formylglutarate
- ModelSEED rxn44494: 2 H2O + 1,4,5,6-Tetrahydro-6-oxonicotinate = 2-Formylglutarate + NH4+
